MNXR169337: bacteriochlorophyllide d C-20 methyltransferase

Reaction: S-adenosyl-L-homocysteine (MNXM1102167) + H(+) (MNXM1) + a bacteriochlorophyllide c (MNXM726549) = S-adenosyl-L-methionine (MNXM1363767) + a bacteriochlorophyllide d (MNXM740728)
Mass and charge balanced.
Compounds:
- S-adenosyl-L-homocysteine (MNXM1102167; chebi:57856), C14H20N6O5S, charge 0, SMILES NC1=NC=NC2=C1N=CN2[C@@H]1O[C@H](CSCC[C@H]([NH3+])C(=O)[O-])[C@@H](O)[C@H]1O
- H(+) (MNXM1; mnx:PROTON), H, charge 1, SMILES [H+]
- a bacteriochlorophyllide c (MNXM726549; chebi:90965), C32H29MgN4O4*2, charge -1, SMILES [*]CC1=C(C)C2=[N+]3C1=CC1=C([*])C4=C5C(=C6[C@@H](CCC(=O)[O-])[C@H](C)C7=[N+]6[Mg-2]3(N3C(=C2)C(C(C)O)=C(C)C3=C7C)N15)CC4=O
- S-adenosyl-L-methionine (MNXM1363767; chebi:59789), C15H23N6O5S, charge 1, SMILES C[S+](CC[C@H]([NH3+])C(=O)[O-])C[C@H]1O[C@@H](N2C=NC3=C2N=CN=C3N)[C@H](O)[C@@H]1O
- a bacteriochlorophyllide d (MNXM740728; chebi:90955), C31H27MgN4O4*2, charge -1, SMILES [*]CC1=C(C)C2=[N+]3C1=CC1=C([*])C4=C5C(=C6[C@@H](CCC(=O)[O-])[C@H](C)C7=[N+]6[Mg-2]3(N3C(=C7)C(C)=C(C(C)O)C3=C2)N15)CC4=O
EC numbers: 2.1.1.333 (bacteriochlorophyllide d C-20 methyltransferase)

The same reaction in each source database:
- Rhea 49180: a bacteriochlorophyllide d + S-adenosyl-L-methionine = a bacteriochlorophyllide c + S-adenosyl-L-homocysteine + H(+)
